# hsa-miR-638
Organism: Homo sapiens
Identifier: MIMAT0003308

Regulation collected from pathway and interaction resources:
TFAP2A (Transcription factor AP-2-alpha) represses transcription of hsa-miR-638 [TransmiR; PMID 25650662]